The MipA-interacting Protein (MipA) Family (TC 1.B.93)
======================================================

Transporter Classification Database family. Class 1: Channels/Pores; subclass 1.B: β-Barrel Porins.

The MipA-interacting Protein (MipA) Family The MipA family is a large family of outer membrane proteins called OmpV. MltA is designated as a lytic transglycosylase, and MipA may be a scaffolding protein in E. coli (Vollmer et al., 1999). Synthesis of the E. coli MipA is suppressed by glucose (Yang et al., 2011). It is related to the DUF2141 family. One member, YiaT of E. coli, has been considered to be a porin (Vinson et al., 2010). It may have ~10 TM β-strands, and may be a member of the large OMPP Superfamily 1. Evidence for this is as follows: TC Blast searches with various members of the MipA family bring up members of the OMPP superfamily with low scores, but usually not proteins outside of this superfamily with similar scores. Also, one of the proteins (TC# 1.B.93.1.3) hits 1.B.39.1.9 (a known member of the OMPP superfamily (Reddy and Saier 2016) with a score of e-6 (with filters, e-5) for centrally located 120 aa length segments in corresponding portions of the two proteins (residues 78 and 39 to residues 245 and 216, respectively). These observations strengthen the possibility that MipA family proteins are porins of the OMPP superfamily.